Organism: Ignicoccus hospitalis (strain KIN4/I / DSM 18386 / JCM 14125)

Sub-pathway: L-isoleucine from 2-oxobutanoate
Step 3 of 4: Dihydroxy-acid dehydratase, gene ilvD (Igni_0961), UniProt A8AB39, EC 4.2.1.9
  (2R)-2,3-dihydroxy-3-methylbutanoate => 3-methyl-2-oxobutanoate + H2O [RHEA:24809]
  (2R,3R)-2,3-dihydroxy-3-methylpentanoate => (S)-3-methyl-2-oxopentanoate + H2O [RHEA:27694]
  Cofactors: [2Fe-2S] cluster, Mg(2+)
  Function: Functions in the biosynthesis of branched-chain amino acids. Catalyzes the dehydration of (2R,3R)-2,3-dihydroxy-3-methylpentanoate (2,3-dihydroxy-3-methylvalerate) into 2-oxo-3-methylpentanoate (2-oxo-3-methylvalerate) and of (2R)-2,3-dihydroxy-3-methylbutanoate (2,3-dihydroxyisovalerate) into 2-oxo-3-methylbutanoate (2-oxoisovalerate), the penultimate precursor to L-isoleucine and L-valine, respectively.
  Evidence for the pathway: by sequence model

Pathway: L-isoleucine biosynthesis (amino-acid biosynthesis) in Ignicoccus hospitalis (strain KIN4/I / DSM 18386 / JCM 14125).
